Organism: Pseudomonas aeruginosa PAO1
Location: Cytoplasmic
General function: metabolic process
Specific function: catalytic activity

Protein: hypothetical protein (PA5507)